Antigen-Ley (cpd36509) in ModelSEED biochemistry

formula C26H44NO19R, charge 0; SMILES *O[C@@H]1O[C@H](CO)[C@@H](O[C@@H]2O[C@H](CO)[C@H](O)[C@H](O)[C@H]2O[C@@H]2O[C@@H](C)[C@@H](O)[C@@H](O)[C@@H]2O)[C@H](O[C@@H]2O[C@@H](C)[C@@H](O)[C@@H](O)[C@@H]2O)[C@H]1NC(C)=O

Synonyms: AH6 antigen; a Lewis y epitope; a histo-blood group Ley antigen

MetaCyc Antigen-Ley

Formed in:
- GDP-beta-L-fucose + Type-2-H-Antigen <=> GDP + H+ + Antigen-Ley (rxn43416)
- GDP-beta-L-fucose + CPD-8594 <=> GDP + H+ + Antigen-Ley (rxn44114, EC 2.4.1.344)